Rit2: innate immunity interactions
Curated in InnateDB. Organism: Mus musculus.

Rit2 interacts with Irf8 (physical association; Rit2 dna). chromatin immunoprecipitation array, macrophage, ascites, PMID 21731497